# Bisoctrizole (USP/INN)
KEGG drug D03249

## Properties
Formula: C41H50N6O2
Exact mass: 658.3995
Mol weight: 658.87

## Efficacy
Ultraviolet screen (UVA absorber)

## Comment
intended for use as a topicl sunscreen

## Cross-references
CAS: 103597-45-1
PubChem: 17397402
LigandBox: D03249
NIKKAJI: J94.801B
